Organism: Homo sapiens

Regulation collected from pathway and interaction resources:
AR (Androgen receptor) regulates transcription of [this gene product] [HTRIdb; PMID 20610535]
FOXP3 (Forkhead box protein P3) regulates transcription of [this gene product] [HTRIdb; PMID 20554955]

Intercellular roles and location: cell surface, intracellular, plasma membrane, receptor, transmembrane, transporter

Target: SLC4A10
Identifier: Q6U841
Protein name: Sodium-driven chloride bicarbonate exchanger